The Aryl Hydrocarbon Receptor: A Novel Target for Immunomodulation in Organ Transplantation
The Aryl Hydrocarbon Receptor: A Novel Target for Immunomodulation in Organ Transplantation. Michael Van Voorhis, et al. Transplantation. ;95(8):983-990. PMC3700727, F2

The AHR is represented in the cytosol of both DCs and T cells. In the top part of the figure, which represents the endogenous pathway, ligands including TCDD, SU5416, ITE, VAV347, and kynurenine bind to the AHR on DCs, leading to IDO generation. IFN-γ can generate IDO irrespective of the AHR. This leads to the metabolism of tryptophan to kynurenine, which itself is a ligand for the AHR that binds to the receptor on T cells to generate Regulatory T cells. The bottom part of the figure represents the exogenous pathway, where ligands like FICZ or polycyclic aromatic hydrocarbons bind directly to the AHR on T cells to favor Th17 differentiation under the right conditions. This AHR binding also leads to the transcription of metabolizing enzymes, most notably the cytochrome P450 enzymes. The two pathways potentially function together in a feedback loop, where the AHR metabolizes compounds that then themselves become ligands that can shift the T cell differentiation response when the inflammation abates. Modified and reprinted from () with permission from the publisher, Taylor & Francis Ltd, http://www.tand.co.uk/journals).

Possible Homo sapiens genes, matched automatically to the figure's text: FOXP3, HLA-C, AHR, IDO1, IL6, TGFB1, TGFB2, TGFB3, CYP2B6
